Target: proteasome 20S subunit beta 8
Class: enzyme
Family: T1: Proteasome
Genes: human PSMB8; mouse Psmb8; rat Psmb8

Ligands:
HT1042 (inhibitor, inhibition; pKi 6.4; human; PMID 24900849)
ONX-0914 (inhibitor, inhibition, selective; pIC50 7.0; human; PMID 19525961)
zetomipzomib (inhibitor, inhibition; pIC50 7.2; mouse; PMID 30380863)
zetomipzomib (inhibitor, inhibition; pIC50 7.4; human; PMID 30380863)